Curated chemical-gene interactions, Comparative Toxicogenomics Database
Organism: Bos taurus

Effects on cell and tissue processes:
- the compound inhibits the reaction [[Dronabinol affects embryo development] which results in decreased embryonic cleavage], in Oocytes (PMID 35295104)

Compound: Rimonabant (MeSH D000077285)
